Organism: Schizosaccharomyces pombe 972h-
Assembly: Heterotetramer

Components:
1. dlp1 (Decaprenyl-diphosphate synthase subunit 2, UniProt O13851), 2 copies
2. dps1 (Decaprenyl-diphosphate synthase subunit 1, UniProt O43091), 2 copies

EC: 2.5.1.91
Rhea reactions: RHEA:27802
Evidence: physical interaction evidence used in manual assertion (ECO:0000353); intact:EBI-61271364
References: PMID 14519123

Complex: Decaprenyl diphosphate synthase complex
Complex Portal accession: CPX-26437

Long chain-producing polyprenyl diphosphate synthase, which synthesizes decaprenyl diphosphate, the precursor for the side chain of the isoprenoid quinones ubiquinone-10 (CHEBI:46245).

Gene Ontology: all-trans-decaprenyl-diphosphate synthase activity (GO:0097269); ubiquinone biosynthetic process (GO:0006744); heterotetrameric polyprenyl diphosphate synthase complex (GO:0032478)